MNXR176157: mono-rhamnolipid synthase

Reaction: dTDP-beta-L-rhamnose + 3-3-HAAs = dTDP + H(+) + Mono-Rhamnolipids
Mass and charge balanced.
Compounds:
- dTDP-beta-L-rhamnose (MNXM1106112; chebi:57510), C16H24N2O15P2, charge -2, SMILES CC1=CN([C@H]2C[C@H](O)[C@@H](COP(=O)([O-])OP(=O)([O-])O[C@H]3O[C@@H](C)[C@H](O)[C@@H](O)[C@H]3O)O2)C(=O)NC1=O
- 3-3-HAAs (MNXM741825; seedM:cpd21992), C8H11O5*2, charge -1, SMILES [*]C[C@@H](O)CC(=O)O[C@H](C[*])CC(=O)[O-]
- dTDP (MNXM152; chebi:58369), C10H13N2O11P2, charge -3, SMILES CC1=CN([C@H]2C[C@H](O)[C@@H](COP(=O)([O-])OP(=O)([O-])[O-])O2)C(=O)NC1=O
- H(+) (MNXM1; mnx:PROTON), H, charge 1, SMILES [H+]
- Mono-Rhamnolipids (MNXM532009; seedM:cpd27526), C14H21O9*2, charge -1, SMILES [*]C[C@H](CC(=O)[O-])OC(=O)C[C@@H](C[*])O[C@@H]1O[C@@H](C)[C@H](O)[C@@H](O)[C@H]1O

The same reaction in each source database:
- ModelSEED rxn22123 (mono-rhamnolipid synthase; RXN-11763.c): dTDP-rhamnose + 3-3-HAAs = dTDP + Mono-Rhamnolipids
